Olfr362 (MGI:MGI:3030196)
GO-CAM causal activity model. Organism: Mus musculus.

Annotated activities:
- Or1b1 acts causally upstream of or within G protein-coupled receptor signaling pathway [PMID 14611657]
- Or1b1 acts causally upstream of or within sensory perception of smell [PMID 14611657]
- Or1b1 has olfactory receptor activity [PMID 14611657]
Other statements:
- Or1b1 (located in membrane) [PMID 14611657]